PAK1IP1: innate immunity interactions
Curated in InnateDB. Organism: Homo sapiens.

ZC3H3 interacts with PAK1IP1 (physical association). anti bait coimmunoprecipitation, epithelial cell, embryonic kidney cell line, PMID 26186194